2'-deoxyinosine-5'-triphosphate pyrophosphohydrolase
KEGG reaction R03531
Also called: dITP diphosphohydrolase (diphosphate-forming)

## Equation
dITP + H2O <=> 2'-Deoxyinosine 5'-phosphate + Diphosphate

## Compounds
H2O (C00001, H2O)
Diphosphate (C00013, H4P2O7)
dITP (C01345, C10H15N4O13P3)
2'-Deoxyinosine 5'-phosphate (C06196, C10H13N4O7P)

## Substrate-product pairs
dITP / 2'-Deoxyinosine 5'-phosphate (RC00002)

## Pathways
Purine metabolism (map00230)
Nucleotide metabolism (map01232)

## Enzymes
XTP/dITP diphosphatase (EC 3.6.1.66)

## Orthologs
XTP/dITP diphosphohydrolase (rdgB, ITPA, K01519): human ITPA; budding yeast HAM1; Arabidopsis AT4G13720; E. coli rdgB

## Cross-references
RHEA: 28345
